Reaction: diphosphate (MNXM11) + (1R,3R)-chrysanthemate (MNXM726672) = (R,R)-chrysanthemyl diphosphate (MNXM735087) + H2O (WATER)
Not balanced or not checked.
Compounds:
- diphosphate (MNXM11; chebi:33019), HO7P2, charge -3, SMILES [H]OP(=O)([O-])OP(=O)([O-])[O-]
- (1R,3R)-chrysanthemate (MNXM726672; chebi:143900), C10H15O2, charge -1, SMILES CC(C)=C[C@@H]1[C@@H](C(=O)[O-])C1(C)C
- (R,R)-chrysanthemyl diphosphate (MNXM735087; chebi:58819), C10H17O7P2, charge -3, SMILES CC(C)=C[C@@H]1[C@@H](COP(=O)([O-])OP(=O)([O-])[O-])C1(C)C
- H2O (WATER; mnx:WATER), H2O, charge 0, SMILES [H]O[H]

The same reaction in each source database:
- ModelSEED: H2O + Chrysanthemyl diphosphate = PPi + Chrysanthemic acid

Names: RXN-12676.c

Source identifiers: ModelSEED rxn23096
MetaNetX MNXR176482
